MNXR149058: trans hex-2-enoyl-[acp] reductase

Reaction: H(+) (MNXM1) + O-(S-2E-hexenoylpantetheine-4'-phosphoryl)-L-serine residue (MNXM728715) + NADPH (MNXM738702) = NADP(+) (MNXM5) + O-(S-hexanoylpantetheine-4'-phosphoryl)-L-serine residue (MNXM728620)
Mass and charge balanced.
Compounds:
- H(+) (MNXM1; mnx:PROTON), H, charge 1, SMILES [H+]
- O-(S-2E-hexenoylpantetheine-4'-phosphoryl)-L-serine residue (MNXM728715; chebi:78458), C20H33N3O9PS*2, charge -1, SMILES [*]N[C@@H](COP(=O)([O-])OCC(C)(C)[C@@H](O)C(=O)NCCC(=O)NCCSC(=O)/C=C/CCC)C([*])=O
- NADPH (MNXM738702; chebi:57783), C21H26N7O17P3, charge -4, SMILES NC(=O)C1=CN([C@@H]2O[C@H](COP(=O)([O-])OP(=O)([O-])OC[C@H]3O[C@@H](N4C=NC5=C4N=CN=C5N)[C@H](OP(=O)([O-])[O-])[C@@H]3O)[C@@H](O)[C@H]2O)C=CC1
- NADP(+) (MNXM5; chebi:58349), C21H25N7O17P3, charge -3, SMILES NC(=O)C1=CC=C[N+]([C@@H]2O[C@H](COP(=O)([O-])OP(=O)([O-])OC[C@H]3O[C@@H](N4C=NC5=C4N=CN=C5N)[C@H](OP(=O)([O-])[O-])[C@@H]3O)[C@@H](O)[C@H]2O)=C1
- O-(S-hexanoylpantetheine-4'-phosphoryl)-L-serine residue (MNXM728620; chebi:78459), C20H35N3O9PS*2, charge -1, SMILES [*]N[C@@H](COP(=O)([O-])OCC(C)(C)[C@@H](O)C(=O)NCCC(=O)NCCSC(=O)CCCCC)C([*])=O
EC numbers: 1.3.1.10 (enoyl-[acyl-carrier-protein] reductase (NADPH, Si-specific)); 1.3.1.104 (enoyl-[acyl-carrier-protein] reductase); 1.3.1.39 (enoyl-[acyl-carrier-protein] reductase (NADPH, Re-specific)); 2.3.1.85 (fatty-acid synthase system); 2.3.1.86 (fatty-acyl-CoA synthase system)

The same reaction in each source database:
- MetaCyc RXN-9521 (trans hex-2-enoyl-[acp] reductase): a hexanoyl-[acp] + NADP+ <= a (2E)-hex-2-enoyl-[acp] + NADPH + H+
- MetaCyc RXN66-621: a hexanoyl-[acp domain within a fatty acid synthase] + NADP+ <= a (2E)-hex-2-enoyl-[acp domain within a fatty acid synthase] + NADPH + H+
